Butyrophylin;Other
Organism: Homo sapiens
Source: Surfaceome, subclasses

Members (15):
1. BTN1A1, BTN2A1, BTN2A2, BTN2A3P, BTN3A1, BTN3A2, BTN3A3, BTNL3, BTNL9, CD276, CD86, ERMAP, HHLA2, ICOSLG, VTCN1